Caption: Overview of the main metabolic pathways involved in the synthesis of higher alcohol, acetate esters and medium-chain fatty acid esters in S. pastorianus. The major biochemical pathways for the production of higher alcohols and esters from branched-chain and aromatic amino acids are shown. The enzymes required for each step are shown in purple. The triple arrows indicate that several steps are omitted. The higher alcohol, 2-phenylethanol, is produced from the degradation of the imported phenylalanine or the degradation of phenylpyruvate from the Shikimate pathway. Isoamyl alcohol is produced from the degradation of imported leucine or from the transformation of pyruvate in the mitochondria. The fatty acid esters ethyl hexanoate and ethyl octanoate are derived from transesterification of medium chain fatty acids. The major transporters for amino acids are shown as are the transporters for the major sugars found in wort. PEP: Phosphoenolpyruvate, E4P: Erythrose-4-Phosphate, DAHP: 3- deoxy-D-arabino-heptulosonate-7-phosphate, α-KIV: α-ketoisovalerate, α-IPM: α-isopropylmalate and α-KIC: α-ketoisocaproate.
Paper: Packing a punch: understanding how flavours are produced in lager fermentations. Claire Lin Lin, et al. FEMS Yeast Res. 2021 Aug;21(5):foab040. PMC8310685, F2
Pathway figure: Packing a punch: understanding how flavours are produced in lager fermentations
